CPD-17363 (cpd37259) in ModelSEED biochemistry

formula C22H35OR, charge 0; SMILES *C(=O)CCCCC/C=C\C/C=C\C/C=C\C/C=C\CCCCC

Synonyms: a (7Z,10Z,13Z,16Z)-docosatetraenoyl derivative; a (7Z,10Z,13Z,16Z)-docosatetraenoyl-containing glycerolipid; a [glycerolipid]-(7Z,10Z,13Z,16Z)-docosa-7,10,13,16-tetraenoate; a [glycerolipid]-(7Z,10Z,13Z,16Z)-docosa-7,10,13,16-tetraenoic acid; a [glycerolipid]-(7Z,10Z,13Z,16Z)-docosatetraenoate; a [glycerolipid]-adrenate; a [glycerolipid]-adrenic acid; adrenoyl derivative

MetaCyc CPD-17363; ChEBI 149498, 88264

Consumed in:
- O2 + 2 H+ + 2 FERROCYTOCHROME-B5 + CPD-17363 <=> 2 H2O + 2 FERRICYTOCHROME-B5 + CPD-17366 (rxn42446, EC 1.14.19.31)
- O2 + 2 H+ + CPD-17363 + 2 Fe(II)-[cytochrome b5] <=> 2 H2O + CPD-17366 + 2 Fe(III)-[cytochrome b5] (rxn52242)